MNXR185711: reaction in the MetaNetX namespace

Reaction: lipoxin A4 + Acceptor = leukotriene A4 + a reduced two electron carrier + O2
Not balanced or not checked.
Compounds:
- lipoxin A4 (MNXM12129; chebi:67026), C20H31O5, charge -1, SMILES CCCCC[C@H](O)/C=C/C=C\C=C\C=C\[C@@H](O)[C@@H](O)CCCC(=O)[O-]
- Acceptor (MNXM8975; keggC:C00028)
- leukotriene A4 (MNXM1371766; chebi:57463), C20H29O3, charge -1, SMILES CCCCC/C=C\C/C=C\C=C\C=C\[C@@H]1O[C@H]1CCCC(=O)[O-]
- a reduced two electron carrier (MNXM36; metacycM:Donor-H2), H4*, charge 0, SMILES [H][*]([H])([H])[H]
- O2 (MNXM735438; chebi:15379), O2, charge 0, SMILES O=O

The same reaction in each source database:
- ModelSEED rxn44411: O2 + LTA4 + Donor-H2 = LXA4 + Acceptor
